# ACP1
Type: protein
Organism: Homo sapiens
Identifier: P24666
Protein name: Low molecular weight phosphotyrosine protein phosphatase

Targets:
1. ACP1 up-regulates the activity of PKM by dephosphorylation. PMID 30251652
2. ACP1 up-regulates the activity of SRC by dephosphorylation at Tyr530. PMID 19088431
3. ACP1 down-regulates the activity of AKT (protein family) by dephosphorylation. PMID 17353188
4. ACP1 down-regulates the activity of AKT1 by dephosphorylation at Ser473. PMID 17353188
5. ACP1 down-regulates the activity of AKT2 by dephosphorylation at Ser474. PMID 17353188
6. ACP1 down-regulates the activity of AKT3 by dephosphorylation at Ser472. PMID 17353188
7. ACP1 down-regulates the activity of EPHA2 by dephosphorylation at Tyr772, Tyr588, Tyr960, Tyr575, Tyr594. PMID 21538645
8. ACP1 down-regulates the activity of PDGFRB by dephosphorylation at Tyr857. PMID 12149261
9. ACP1 down-regulates the activity of PTK2 by dephosphorylation. PMID 12815062